An enzyme

[Reaction]
  (1) adenosylcobinamide-GDP + alpha-ribazole = GMP + adenosylcobalamin
  (2) adenosylcobinamide-GDP + alpha-ribazole 5'-phosphate = GMP + adenosylcobalamin 5'-phosphate

[Reactions in KEGG]
  Cobamide coenzyme + GMP <=> Adenosine-GDP-cobinamide + alpha-Ribazole (R05223)
  Adenosine-GDP-cobinamide + N1-(5-Phospho-alpha-D-ribosyl)-5,6-dimethylbenzimidazole <=> GMP + Adenosylcobalamin 5'-phosphate (R11174)

[Substrates]
  adenosylcobinamide-GDP; alpha-ribazole; alpha-ribazole 5'-phosphate

[Products]
  GMP; adenosylcobalamin; adenosylcobalamin 5'-phosphate

[Pathways]
  Porphyrin metabolism (map00860)
  Metabolic pathways (map01100)

The enzyme described above: adenosylcobinamide-GDP ribazoletransferase
EC 2.7.8.26
Class: Transferases > Transferring phosphorus-containing groups > Transferases for other substituted phosphate groups
Systematic name: adenosylcobinamide-GDP:alpha-ribazole ribazoletransferase
Also called: CobS; cobalamin synthase; cobalamin-5'-phosphate synthase; cobalamin (5'-phosphate) synthase

[Comment]
  In Salmonella typhimurium LT2, under anaerobic conditions, CobU (EC 2.7.7.62 and EC 2.7.1.156), CobT (EC 2.4.2.21), CobC (EC 3.1.3.73) and CobS (EC 2.7.8.26) catalyse reactions in the nucleotide loop assembly pathway, which convert adenosylcobinamide (AdoCbi) into adenosylcobalamin (AdoCbl). CobT and CobC are involved in 5,6-dimethylbenzimidazole activation whereby 5,6-dimethylbenzimidazole is converted to its riboside, alpha-ribazole. The second branch of the nucleotide loop assembly pathway is the cobinamide activation branch where AdoCbi or adenosylcobinamide-phosphate is converted to the activated intermediate AdoCbi-GDP by the bifunctional enzyme Cob U. CobS catalyses the final step in adenosylcobalamin biosynthesis, which is the condensation of AdoCbi-GDP with alpha-ribazole to yield adenosylcobalamin.

[Orthologs]
  adenosylcobinamide-GDP ribazoletransferase (cobS, cobV, K02233): E. coli cobS

[History]
  EC 2.7.8.26 created 2004

[References]
  Maggio-Hall LA and Escalante-Semerena JC. In vitro synthesis of the nucleotide loop of cobalamin by Salmonella typhimurium enzymes. Proc Natl Acad Sci USA 96:11798-803 (1999) PMID:10518530
  Warren MJ et al. The biosynthesis of adenosylcobalamin (vitamin B12). Nat Prod Rep 19:390-412 (2002) PMID:12195810
  Cameron B et al. Genetic analysis, nucleotide sequence, and products of two Pseudomonas denitrificans cob genes encoding nicotinate-nucleotide: dimethylbenzimidazole phosphoribosyltransferase and cobalamin (5'-phosphate) synthase. J Bacteriol 173:6066-73 (1991) PMID:1917841
